Curated chemical-gene interactions, Comparative Toxicogenomics Database
Organism: organism not stated

Effects on cell and tissue processes:
- the compound results in decreased cell population proliferation, in Prostate, Cells (PMID 19517319)

Compound: BXL628 (MeSH C487049)
